1-(methanesulfonamido-1-naphthyloxy)-2-(N-(4-methane sulfonamidophenethyl)-N-acetamido)ethane
Rattus norvegicus, Comparative Toxicogenomics Database, MeSH C521406

Interactions in context:
- 1-(methanesulfonamido-1-naphthyloxy)-2-(N-(4-methane sulfonamidophenethyl)-N-acetamido)ethane inhibits the reaction [Isoproterenol results in decreased expression of FKBP1B mRNA] (PMID 20723002)
- 1-(methanesulfonamido-1-naphthyloxy)-2-(N-(4-methane sulfonamidophenethyl)-N-acetamido)ethane inhibits the reaction [Isoproterenol results in decreased expression of FKBP1B protein] (PMID 20723002)
- 1-(methanesulfonamido-1-naphthyloxy)-2-(N-(4-methane sulfonamidophenethyl)-N-acetamido)ethane inhibits the reaction [Isoproterenol results in increased expression of NCF2 mRNA] (PMID 20723002)
- 1-(methanesulfonamido-1-naphthyloxy)-2-(N-(4-methane sulfonamidophenethyl)-N-acetamido)ethane inhibits the reaction [Isoproterenol results in increased expression of NCF2 protein] (PMID 20723002)
- 1-(methanesulfonamido-1-naphthyloxy)-2-(N-(4-methane sulfonamidophenethyl)-N-acetamido)ethane inhibits the reaction [Isoproterenol results in increased expression of PRKCE mRNA] (PMID 20723002)
- 1-(methanesulfonamido-1-naphthyloxy)-2-(N-(4-methane sulfonamidophenethyl)-N-acetamido)ethane inhibits the reaction [Isoproterenol results in increased expression of PRKCE protein] (PMID 20723002)
